Naringenin <=> 5,7,8-Trihydroxy-2-(4-hydroxyphenyl)-2,3-dihydro-4H-chromen-4-one
KEGG reaction R13074

Equation
Naringenin <=> 5,7,8-Trihydroxy-2-(4-hydroxyphenyl)-2,3-dihydro-4H-chromen-4-one

Compounds
- Naringenin (C00509, C15H12O5)
- 5,7,8-Trihydroxy-2-(4-hydroxyphenyl)-2,3-dihydro-4H-chromen-4-one (C22568, C15H12O6)

Substrate-product pairs
- Naringenin / 5,7,8-Trihydroxy-2-(4-hydroxyphenyl)-2,3-dihydro-4H-chromen-4-one (RC00236)

Pathways
- Degradation of flavonoids (map00946)

Orthologs
- naringenin degradation protein FdeD (fdeD, K26179)
- naringenin degradation protein FdeE (fdeE, K26180)

Comment
- hydroxylation
- unclear reaction

References
- Maria Marin A et al. Genetic and functional characterization of a novel meta-pathway for degradation of naringenin in Herbaspirillum seropedicae SmR1. Environ Microbiol 18:4653-4661 (2016) PMID:27059806
